Reactions of EC class 1.4.2 outside named pathways (BKMS-react)

-  (EC 1.4.2): aliphatic amine + H2O + oxidized cytochrome c550 = aldehyde + ammonium + reduced cytochrome c550 + H+
   note: natural substrates, generic, protein
   ids: MetaCyc AMINE-DEHYDROGENASE-RXN
- glycine dehydrogenase (cytochrome) (EC 1.4.2.1): glycine + H2O + oxidized c-type cytochrome = glyoxylate + ammonium + reduced c-type cytochrome + H+
   note: natural substrates, generic, protein
   ids: MetaCyc GLYCINE-DEHYDROGENASE-CYTOCHROME-RXN
-  (EC 1.4.2): alkylamine + H2O + oxidized cytochrome c550 = aldehyde + ammonium + reduced cytochrome c550 + H+
   note: A PQQ-containing quinoprotein.; natural substrates, generic, protein
   ids: MetaCyc RXN-12442
- D-alanine dehydrogenase (cytochrome) (EC 1.4.2.B1): D-alanine + H2O + 2 ferricytochrome = pyruvate + NH3 + 2 ferrocytochrome + 2 H+
   note: natural substrates, protein
   ids: BRENDA BR52558